Metabolite Profiling Reveals Distinct Modulation of Complex Metabolic Networks in Non-Pigmented, Black, and Red Rice (Oryza sativa L.) Cultivars
Metabolite Profiling Reveals Distinct Modulation of Complex Metabolic Networks in Non-Pigmented, Black, and Red Rice (Oryza sativa L.) Cultivars. Tae Jin Kim, et al. Metabolites. 2021 Jun;11(6):367. PMC8230048, F4

Metabolic pathway diagrams visualized by PathVisio 3. Detailed metabolic pathway diagrams of amino acids, organic acids, sugars, phenylpropanoids, and fatty acids (A); terpenoids and volatiles (B). The expression data consist of log2-transformed fold change (FC) values (log2FC). A log2FC value range is −1 < log2FC < 1. If log2FC value is higher than zero (indicated in red), metabolite content is higher in pigmented rice than in non-pigmented rice (WR: white rice). If log2FC value is less than zero (indicated in green), metabolite content is lower in pigmented rice than in non-pigmented rice. If log2FC value is zero (indicated in white), metabolite content is identical in pigmented and non-pigmented rice. (BR: Black Rice, RR: Red Rice).
